bnip1a (ZFIN:ZDB-GENE-081107-44)
GO-CAM causal activity model. Organism: Danio rerio.

Annotated activities:
- bnip1a has protein heterodimerization activity; input bcl2a [PMID 23725763]
Other statements:
- bnip1a (located in endoplasmic reticulum) [PMID 23725763]